Caption: Class hierarchy for controlled vocabularies of DIO. Classes prefixed with "fma:" were references for the classes defined in the FMA. The class hierarchy was stored in "dio_event.owl". According to BFO, the controlled vocabulary was divided into two parts; process (e.g. events) and continuants (e.g. things). (This figure was generated using ontoviz plug-in of Protege with manual changes.).
Paper: Drug interaction prediction using ontology-driven hypothetical assertion framework for pathway generation followed by numerical simulation. Takeshi Arikuma, et al. BMC Bioinformatics. 2008;9(Suppl 6):S11-S11. PMC2423434, Figure 3
Pathway figure: Class hierarchy for controlled vocabularies of DIO
